Reaction: succinyl-CoA (MNXM1104774) [side 1] = succinyl-CoA (MNXM1104774) [side 2]
Mass and charge balanced. Transport between compartments.
Compounds:
- succinyl-CoA (MNXM1104774; chebi:57292), C25H35N7O19P3S, charge -5, SMILES CC(C)(COP(=O)([O-])OP(=O)([O-])OC[C@H]1O[C@@H](N2C=NC3=C2N=CN=C3N)[C@H](O)[C@@H]1OP(=O)([O-])[O-])[C@@H](O)C(=O)NCCC(=O)NCCSC(=O)CCC(=O)[O-]

The same reaction in each source database:
- ModelSEED: Succinyl-CoA [inside] = Succinyl-CoA [outside]

Names: R_Intracellular_Succinyl_CoA_transport_between_cytosol_and_mitochondrion; R_Intracellular_Succinyl_CoA_transport; R_cmTrasport_C00091; TR_met1129_c_x

Source identifiers: ModelSEED rxn31552, ModelSEED rxn33410
MetaNetX MNXR179885
